Reaction: calcitroate (MNXM10864) + NADP(+) (MNXM5) + H2O (WATER) = 24,25,26,27-tetranor-23-oxo-hydroxyvitamin D3 (MNXM730938) + O2 (MNXM735438) + NADPH (MNXM738702)
Mass and charge balanced.
Compounds:
- calcitroate (MNXM10864; chebi:58715), C23H33O4, charge -1, SMILES C=C1/C(=C\C=C2/CCC[C@]3(C)[C@@H]([C@H](C)CC(=O)[O-])CC[C@@H]23)C[C@@H](O)C[C@@H]1O
- NADP(+) (MNXM5; chebi:58349), C21H25N7O17P3, charge -3, SMILES NC(=O)C1=CC=C[N+]([C@@H]2O[C@H](COP(=O)([O-])OP(=O)([O-])OC[C@H]3O[C@@H](N4C=NC5=C4N=CN=C5N)[C@H](OP(=O)([O-])[O-])[C@@H]3O)[C@@H](O)[C@H]2O)=C1
- H2O (WATER; mnx:WATER), H2O, charge 0, SMILES [H]O[H]
- 24,25,26,27-tetranor-23-oxo-hydroxyvitamin D3 (MNXM730938; biggM:CE6027), C23H34O3, charge 0, SMILES C=C1/C(=C\C=C2CCCC3(C)[C@@H]2CC[C@H]3[C@@H](C)CC=O)C[C@@H](O)C[C@H]1O
- O2 (MNXM735438; chebi:15379), O2, charge 0, SMILES O=O
- NADPH (MNXM738702; chebi:57783), C21H26N7O17P3, charge -4, SMILES NC(=O)C1=CN([C@@H]2O[C@H](COP(=O)([O-])OP(=O)([O-])OC[C@H]3O[C@@H](N4C=NC5=C4N=CN=C5N)[C@H](OP(=O)([O-])[O-])[C@@H]3O)[C@@H](O)[C@H]2O)C=CC1

The same reaction in each source database:
- BiGG: H2O H2O + Nicotinamide adenine dinucleotide phosphate + Calcitroic acid (D3) = Nicotinamide adenine dinucleotide phosphate - reduced + O2 O2 + 24,25,26,27-tetranor-23-oxo-hydroxyvitamin D3
- VMH: O2 + Nicotinamide adenine dinucleotide phosphate - reduced + 24,25,26,27-tetranor-23-oxo-hydroxyvitamin D3 => Water + Nicotinamide adenine dinucleotide phosphate + Calcitroic Acid (D3)

Names: RE3144

Source identifiers: BiGG RE3144C, BiGG RE3144M, VMH RE3144C, VMH RE3144M
MetaNetX MNXR103805
